Pathway figure: Maintenance of initiated cross bridge-cycling (by Ca2+/MLCK/phosphorylated-MLC20 or p-MLC20) in the sustained smooth muscle contraction or the basal myogenic tone depends on the mechanisms that inhibit MLCP
Paper: Role of rho kinase in the functional and dysfunctional tonic smooth muscles. Marcio Augusto Fressatto de Godoy, et al. Trends Pharmacol Sci. ;32(7):384-393. PMC3128689, F2
Text mining of the figure suggests these Homo sapiens genes: ROCK2, PRKCQ, PRKCH, PRKCB, PRKCI, WDTC1, PRKCA, PRKCG, PRKD3, ROCK1, PRKCZ, PRKCE, PRKCD

Caption: Maintenance of initiated cross bridge-cycling (by Ca2+/MLCK/phosphorylated-MLC20 or p-MLC20) in the sustained smooth muscle contraction or the basal myogenic tone depends on the mechanisms that inhibit MLCP. (Reaction that represents lack or low level of p-MLC20 points towards the left, and the one for the higher levels of p-MLC20 points towards right). MLCK drives the reaction towards right, and MLCP will change the direction to the left. Likewise, MLCP inhibition either by ROCK II or PKC will drive the reaction to the right. In this regard, as discussed in the text and in the legend below, RhoA/ROCK pathway is predominant as compared with the PKC in the basal myogenic tone. In addition, as indicated, there appears to be a cross-talk between these pathways. In the phasic smooth muscles such as that of the esophageal body and the ASM in the basal state, MLCP may be unleashed (because of the subdued inhibitory RhoA/ROCK or PKC pathways), thus keeping these smooth muscles totally relaxed in the absence of any agonist or stimulus. In such phasic smooth muscles however, in response to an appropriate agonist or stimulus, the tissues respond to a phasic or transient contraction following an increase in p-MLC20 which is dephosphorylated immediately (in a matter of a few sec., depending upon the stimulus), by the leftward reaction by MLCP, returning it to its original relaxed state.
